3',4'-dihydroxyflavonol
Homo sapiens, Comparative Toxicogenomics Database, MeSH C529890

Effects on cell and tissue processes:
- 3',4'-dihydroxyflavonol inhibits the reaction [Adenosine Diphosphate results in increased platelet aggregation], in Blood Platelets (PMID 23249183)
- 3',4'-dihydroxyflavonol inhibits the reaction [Arachidonic Acid results in increased platelet aggregation], in Blood Platelets (PMID 23249183)
